coumarin 8-geranyltransferase
Rhea reaction RHEA:51864

Enzyme classification: EC 2.5.1.138, coumarin 8-geranyltransferase
Equation: esculetin + (2E)-geranyl diphosphate = 8-geranylesculetin + diphosphate
Left side:
- esculetin: CHEBI:490095; formula C9H6O4, charge 0; SMILES O=c1ccc2cc(O)c(O)cc2o1
- (2E)-geranyl diphosphate [geranyl diphosphate(3−)]: CHEBI:58057; formula C10H17O7P2, charge -3; SMILES CC(C)=CCC/C(C)=C/COP(=O)([O-])OP(=O)([O-])[O-]
Right side:
- 8-geranylesculetin: CHEBI:134359; formula C19H22O4, charge 0; SMILES CC(C)=CCC/C(C)=C/Cc1c(O)c(O)cc2ccc(=O)oc12
- diphosphate [diphosphate(3−)]: CHEBI:33019; formula HO7P2, charge -3; SMILES O=P([O-])([O-])OP(=O)([O-])O
Reaction SMILES (left to right): O=C1C=CC2=C(/C=C(O)\C(O)=C/2)O1.CC(C)=CCC/C(C)=C/COP(=O)([O-])OP(=O)([O-])[O-]>>CC(C)=CCC/C(C)=C/CC1=C2OC(=O)C=CC2=CC(O)=C1O.O=P([O-])([O-])OP(=O)([O-])O
Status: approved, chemically balanced.
Cross-references: MetaCyc RXN-18496; KEGG R11603

Enzymes curated in Swiss-Prot (2 proteins, 1 organisms):
- Citrus limon (Lemon) (Citrus medica var. limon): ClPT1, Coumarin 8-geranyltransferase 1, chloroplastic (A0A077K8G3; experimental; PMID:25077796); Cl-PT1b, Coumarin 8-geranyltransferase 1b, chloroplastic (A0A077K9K6; experimental; PMID:25077796)

Literature: PMID:25077796
